Transcription factor: NONO (non-POU domain containing octamer binding)
Species: Homo sapiens
Database: TRRUST v2
Content: regulatory links found by sentence-based text mining and checked by hand

Targets, direction not stated (1):
- MIA (MIA SH3 domain containing): PMID 23672612, 24349210
